MNXR113330: (R)-benzoin:NADP+ oxidoreductase

Reaction: H(+) (MNXM1) + benzil (MNXM2349) + NADPH (MNXM738702) = NADP(+) (MNXM5) + (R)-benzoin (MNXM90672)
Mass and charge balanced.
Compounds:
- H(+) (MNXM1; mnx:PROTON), H, charge 1, SMILES [H+]
- benzil (MNXM2349; chebi:51507), C14H10O2, charge 0, SMILES O=C(C(=O)C1=CC=CC=C1)C1=CC=CC=C1
- NADPH (MNXM738702; chebi:57783), C21H26N7O17P3, charge -4, SMILES NC(=O)C1=CN([C@@H]2O[C@H](COP(=O)([O-])OP(=O)([O-])OC[C@H]3O[C@@H](N4C=NC5=C4N=CN=C5N)[C@H](OP(=O)([O-])[O-])[C@@H]3O)[C@@H](O)[C@H]2O)C=CC1
- NADP(+) (MNXM5; chebi:58349), C21H25N7O17P3, charge -3, SMILES NC(=O)C1=CC=C[N+]([C@@H]2O[C@H](COP(=O)([O-])OP(=O)([O-])OC[C@H]3O[C@@H](N4C=NC5=C4N=CN=C5N)[C@H](OP(=O)([O-])[O-])[C@@H]3O)[C@@H](O)[C@H]2O)=C1
- (R)-benzoin (MNXM90672; chebi:51509), C14H12O2, charge 0, SMILES O=C(C1=CC=CC=C1)[C@H](O)C1=CC=CC=C1
EC numbers: 1.1.1.321 (benzil reductase [(R)-benzoin forming])

The same reaction in each source database:
- KEGG R09933 ((R)-benzoin:NADP+ oxidoreductase): (R)-Benzoin + NADP+ <=> Benzil + NADPH + H+
- MetaCyc RXN-12897: (R)-benzoin + NADP+ = benzil + NADPH + H+
- Rhea 25964: (R)-benzoin + NADP(+) = benzil + NADPH + H(+)
- ModelSEED rxn16773 ((R)-benzoin:NADP+ oxidoreductase; R09933; benzil reductase [(R)-benzoin forming]): NADP + (R)-Benzoin = NADPH + H+ + Benzil
